MNXR131151: 4-hydroxyacetophenone monooxygenase

Reaction: 4-Hydroxyhydratropate (MNXM165295) + NADP(+) (MNXM5) + H2O (WATER) = H(+) (MNXM1) + p-Hydroxypropiophenone (MNXM66211) + O2 (MNXM735438) + NADPH (MNXM738702)
Mass and charge balanced.
Compounds:
- 4-Hydroxyhydratropate (MNXM165295; chebi:1868), C9H10O3, charge 0, SMILES CC(C(=O)O)C1=CC=C(O)C=C1
- NADP(+) (MNXM5; chebi:58349), C21H25N7O17P3, charge -3, SMILES NC(=O)C1=CC=C[N+]([C@@H]2O[C@H](COP(=O)([O-])OP(=O)([O-])OC[C@H]3O[C@@H](N4C=NC5=C4N=CN=C5N)[C@H](OP(=O)([O-])[O-])[C@@H]3O)[C@@H](O)[C@H]2O)=C1
- H2O (WATER; mnx:WATER), H2O, charge 0, SMILES [H]O[H]
- H(+) (MNXM1; mnx:PROTON), H, charge 1, SMILES [H+]
- p-Hydroxypropiophenone (MNXM66211; chebi:32352), C9H10O2, charge 0, SMILES CCC(=O)C1=CC=C(O)C=C1
- O2 (MNXM735438; chebi:15379), O2, charge 0, SMILES O=O
- NADPH (MNXM738702; chebi:57783), C21H26N7O17P3, charge -4, SMILES NC(=O)C1=CN([C@@H]2O[C@H](COP(=O)([O-])OP(=O)([O-])OC[C@H]3O[C@@H](N4C=NC5=C4N=CN=C5N)[C@H](OP(=O)([O-])[O-])[C@@H]3O)[C@@H](O)[C@H]2O)C=CC1
EC numbers: 1.14.13.84 (4-hydroxyacetophenone monooxygenase)

The same reaction in each source database:
- SABIO-RK 12201: H+ + NADPH + O2 + 4-Hydroxypropiophenone = H2O + NADP+ + (4-Hydroxyphenyl)propionate
